Regulon: NtrC regulon
Organism: Paracoccus denitrificans PD1222
Source: RegPrecise 3
Regulator type: Transcription factor
Regulation mode: activator (repressor)
Size: 10 genes in 4 operons
Method: comparative genomics reconstruction; positions are relative to the first gene's start codon
Biological process: Nitrogen assimilation
Effector: Phosphorylated NtrB, signal histidine kinase
Regulator family: Fis
Regulator locus tag: Pden_4129
Regulog: NtrC - Rhodobacterales

Regulated operons:
- glnB-glnA. Sites: CGCACATAATTCAGGCA at -148 (score 4.4); TGCATAATATTCGGGCA at -128 (score 4.9). Genes: glnB (Pden_4461): Nitrogen regulatory protein P-II; glnA (Pden_4462): Glutamine synthetase type I (EC 6.3.1.2).
- amtB2. Site: TGCCCTTATTTCGGGCA at -130 (score 4). Genes: amtB2 (Pden_2032): Ammonium transporter.
- nifR3-ntrB-ntrC-ntrY-ntrX. Site: TGCCGACTATTTAGGCA at -121 (score 4.3). Genes: nifR3 (Pden_4131): Predicted oxidoreductase, FAD binding; ntrB (Pden_4130): Nitrogen regulation protein NR(II) (EC 2.7.3.-); ntrC (Pden_4129): Nitrogen regulation protein NR(I), Fis family; ntrY (Pden_4128): Nitrogen regulation protein NtrY, sensor kinase (EC 2.7.3.-); ntrX (Pden_4127): Nitrogen assimilation transcriptional regulator NtrX, Fis family.
- nasT-nrtA2. Site: CGCCCGAACCATGGGCA at -140 (score 4). Genes: nasT (Pden_4455): Nitrogen assimilation attenuator protein NasT; nrtA2 (Pden_4454): Nitrate ABC transporter, substrate-binding component.
